MIR492 (Homo sapiens): relations recorded in Comparative Toxicogenomics Database

MIR492 is affected by Radon [PMID 23294299]; benzo[a]pyrene [PMID 27901495]; cadmium atom [PMID 24376830]; genistein [PMID 23019147].